# RhaR - Streptomycetaceae

Organism: Streptomycetaceae
Source: RegPrecise 3
Regulator type: Transcription factor
Regulation mode: repressor
Genomes: Streptomyces coelicolor A3(2) (20 genes); Streptomyces avermitilis MA-4680 (18 genes); Streptomyces scabiei 87.22 (19 genes)
Most common sites: TGTGTGAAACGATTCAGAAC, GTTCTGAATCGTTTCACACA, GGATTGAATCGATTCAATCA, TACTTGAAACGATTCATGAG, CGAGTAAAACGATTCAATCG, CGGTTGAAACGTTTCAAGCG

Regulated gene orthologs, most conserved first:
- rhaG (L-rhamnose ABC transporter, duplicated ATP-binding component): 3 of 3 genomes (SCO0811, SAV_7416, SCAB_9431)
- rhaH (L-rhamnose ABC transporter, permease component 1): 3 of 3 genomes (SCO0810, SAV_7417, SCAB_9421)
- rhaJ (L-rhamnose ABC transporter, permease component 2): 3 of 3 genomes (SCO0809, SAV_7418, SCAB_9411)
- rhaF (L-rhamnose ABC transporter, periplasmic rhamnose-binding protein): 3 of 3 genomes (SCO0808, SAV_7419, SCAB_9401)
- rhaM (L-rhamnose mutarotase): 3 of 3 genomes (SCO0807, SAV_7420, SCAB_9391)
- rhaR (Rhamnose utilization transcriptional regulator RhaR, LacI family): 3 of 3 genomes (SCO0806, SAV_7422, SCAB_9371)
- rhaI (L-rhamnose isomerase (EC 5.3.1.14)): 3 of 3 genomes (SCO0812, SAV_7415, SCAB_9441)
- rhaEW (Rhamnulose-1-phosphate aldolase (EC 4.1.2.19) / Lactaldehyde dehydrogenase (EC 1.2.1.22)): 3 of 3 genomes (SCO0813, SAV_7414, SCAB_9451)
- rhaB (Rhamnulokinase (EC 2.7.1.5)): 3 of 3 genomes (SCO0814, SAV_7413, SCAB_9461)
- lldE (L-lactate dehydrogenase, Fe-S oxidoreductase subunit): 3 of 3 genomes (SCO0815, SAV_7412, SCAB_9471)
- lldF (L-lactate dehydrogenase, iron-sulfur cluster-binding subunit): 3 of 3 genomes (SCO0816, SAV_7411, SCAB_9481)
- lldG (L-lactate dehydrogenase, hypothetical subunit): 3 of 3 genomes (SCO0817, SAV_7410, SCAB_9491)
- rhiL (Putatuve rhamnogalacturonides ABC transporter, substrate-binding protein): 3 of 3 genomes (SCO1539, SAV_6812, SCAB_74641)
- rhiF (Putatuve rhamnogalacturonides ABC transporter, permease component 1): 3 of 3 genomes (SCO1538, SAV_6813, SCAB_74651)
- rhiG (Putatuve rhamnogalacturonides ABC transporter, permease component 2): 3 of 3 genomes (SCO1537, SAV_6814, SCAB_74661)
- SCF41.28c (putative secreted protein): 2 of 3 genomes (SCO0369, SCAB_86701)
- rhaX (Putative rhamnoside hydrolase): 2 of 3 genomes (SAV_7421, SCAB_9381)
- SAV_6815 (hypothetical protein): 2 of 3 genomes (SAV_6815, SCAB_74671)
- rhmA2 (Predicted alpha-L-rhamnosidase): 1 of 3 genomes (SCO0372)
- SCF41.30c (COG3533 secreted protein): 1 of 3 genomes (SCO0371)
- SCF41.29c (Predicted alpha-L-rhamnosidase): 1 of 3 genomes (SCO0370)
- rhmA3 (putative rhamnosidase): 1 of 3 genomes (SCO0488)
- rhmA (rhamnosidase): 1 of 3 genomes (SAV_828)

Biological process: Rhamnose utilization
Effector: Rhamnose
Regulator family: LacI
